(R)-pantothenate biosynthesis in Clavibacter michiganensis subsp. michiganensis (strain NCPPB 382)

Class: Cofactor biosynthesis

Sub-pathway: beta-alanine from L-aspartate
Step 1 of 1: Aspartate 1-decarboxylase, gene panD (CMM_0532), UniProt A5CNC0, EC 4.1.1.11
  L-aspartate + H(+) = beta-alanine + CO2 [RHEA:19497]
  Cofactors: pyruvate
  Location: Cytoplasm
  Evidence for the pathway: by sequence model
